Organism: Homo sapiens

Regulation collected from pathway and interaction resources:
- JUN (Transcription factor Jun) induces transcription of [this gene product] [TransmiR; PMID 21245048, 21706050, 24295494]
- FOSL1 (Fos-related antigen 1) induces transcription of [this gene product] [TransmiR; PMID 21673316, 21868360]
- MITF (Microphthalmia-associated transcription factor) activates (majority of sources) or inhibits [this gene product] [TransmiR; PMID 19056895, 26236014]
- MYC (Myc proto-oncogene protein) activates (majority of sources) or inhibits [this gene product] [TransmiR; PMID 17943719, 26817819]
- SNAI2 (Zinc finger protein SNAI2) induces transcription of [this gene product] [ExTRI, NTNU.Curated, TransmiR; PMID 23031797, 23939688]
- ATOH8 (Transcription factor ATOH8) represses transcription of [this gene product] [TransmiR; PMID 27780851]
- BANP (Protein BANP) represses transcription of [this gene product] [TransmiR; PMID 23876508]
- CBFB (Core-binding factor subunit beta) regulates transcription of [this gene product] [TransmiR; PMID 25612891]
- ESR1 (Estrogen receptor) induces transcription of [this gene product] [TransmiR; PMID 20388878]
- GATA2 (Endothelial transcription factor GATA-2) represses transcription of [this gene product] [TransmiR; PMID 27780851]
- HOXB7 (Homeobox protein Hox-B7) induces transcription of [this gene product] [TransmiR; PMID 23400877]
- MYCN (N-myc proto-oncogene protein) induces transcription of [this gene product] [TransmiR; PMID 17943719]
- NFKB2 (Nuclear factor NF-kappa-B p100 subunit) induces transcription of [this gene product] [TransmiR; PMID 26455434]
- PBX2 (Pre-B-cell leukemia transcription factor 2) induces transcription of [this gene product] [TransmiR; PMID 23400877]
- PSMD9 (26S proteasome non-ATPase regulatory subunit 9) regulates transcription of [this gene product] [TransmiR; PMID 20203269]
- RBPJ (Recombining binding protein suppressor of hairless) represses transcription of [this gene product] [TransmiR; PMID 26236014]
- RELA (Transcription factor p65) induces transcription of [this gene product] [TransmiR; PMID 21245048]
- RELB (Transcription factor RelB) induces transcription of [this gene product] [TransmiR; PMID 26455434]
- RUNX1 (Runt-related transcription factor 1) regulates transcription of [this gene product] [TransmiR; PMID 25612891]
- RUNX1T1 (Protein CBFA2T1) represses transcription of [this gene product] [TransmiR; PMID 25612891]
- SRSF1 (Serine/arginine-rich splicing factor 1) induces transcription of [this gene product] [TransmiR; PMID 20385090]
- TP53 (Cellular tumor antigen p53) induces transcription of [this gene product] [TransmiR; PMID 24256616]
- ZBTB16 (Zinc finger and BTB domain-containing protein 16) represses transcription of [this gene product] [TransmiR; PMID 18417445]

Target: hsa-miR-221
Identifier: MIMAT0000278